Stard5 (MGI:MGI:2156765)
Organism: Mus musculus
Type: Gene Ontology causal activity model

Annotated activities:
- Stard5 has cholesterol binding [sequence alignment: PMID 12011452]